Reaction: Ureidoglycolate <-> Urea + Glyoxylate (SABIO-RK)

Chlamydomonas reinhardtii: allantoicase (EC 3.5.3.4), EZY3 (P82678). Source: Allantoate Amidinohydrolase (Allantoicase) from Chlamydomonas reinhardtii: Its Purification and Catalytic and Molecular Characterization (PMID 10860551).
  - Ureidoglycolate => Urea + Glyoxylate; rate law Hyperbolic; pH 7.8, 30 °C; concentration(Ureidoglycolate) 0 to 0.05 M, Km(Ureidoglycolate) 0.0007 M, Vmax 0.0004167 mol s^-1 g^-1
  - Ureidoglycolate => Glyoxylate + Urea; inhibited by Allantoate; rate law Competitive inhibition; pH 7.8, 30 °C; Ki(Allantoate) 0.002 M
  - Ureidoglycolate => Glyoxylate + Urea; inhibited by NH4+; rate law Competitive inhibition; pH 7.8, 30 °C; Ki(NH4+) 0.018 M
  - Ureidoglycolate => Glyoxylate + Urea; rate law Noncompetitive product inhibition; pH 7.8, 30 °C; Ki(Glyoxylate) 0.001 M